MNXR145014: Gamma-hydroxybutyrate dehydrogenase (NADPH)

Reaction: (2S)-3-sulfopropanediol + NADP(+) = succinate semialdehyde + NADPH
Not balanced or not checked.
Compounds:
- (2S)-3-sulfopropanediol (MNXM13761; chebi:176527), C3H7O5S, charge -1, SMILES O=S(=O)([O-])C[C@@H](O)CO
- NADP(+) (MNXM5; chebi:58349), C21H25N7O17P3, charge -3, SMILES NC(=O)C1=CC=C[N+]([C@@H]2O[C@H](COP(=O)([O-])OP(=O)([O-])OC[C@H]3O[C@@H](N4C=NC5=C4N=CN=C5N)[C@H](OP(=O)([O-])[O-])[C@@H]3O)[C@@H](O)[C@H]2O)=C1
- succinate semialdehyde (MNXM172; chebi:57706), C4H5O3, charge -1, SMILES O=CCCC(=O)[O-]
- NADPH (MNXM738702; chebi:57783), C21H26N7O17P3, charge -4, SMILES NC(=O)C1=CN([C@@H]2O[C@H](COP(=O)([O-])OP(=O)([O-])OC[C@H]3O[C@@H](N4C=NC5=C4N=CN=C5N)[C@H](OP(=O)([O-])[O-])[C@@H]3O)[C@@H](O)[C@H]2O)C=CC1
EC numbers: 1.1.1.-; 1.1.1.co

The same reaction in each source database:
- BiGG GHBDHy (Gamma-hydroxybutyrate dehydrogenase (NADPH)): Gamma-hydroxybutyrate + Nicotinamide adenine dinucleotide phosphate = H+ + Nicotinamide adenine dinucleotide phosphate - reduced + Succinic semialdehyde
